RHEA:63572: neurotensin-(1-8) + H2O = neurotensin-(1-7) + L-arginine

Left side:
- neurotensin-(1-8) [neurotensin (1-8) dizwitterion]: CHEBI:147393; formula C46H71N13O14, charge 0; SMILES CC(C)C[C@H](NC(=O)[C@@H]1CCC(=O)N1)C(=O)N[C@@H](Cc1ccc(O)cc1)C(=O)N[C@@H](CCC(=O)[O-])C(=O)N[C@@H](CC(N)=O)C(=O)N[C@@H](CCCC[NH3+])C(=O)N1CCC[C@H]1C(=O)N[C@@H](CCCNC(N)=[NH2+])C(=O)[O-]
- H2O [water]: CHEBI:15377; formula H2O, charge 0; SMILES O
Right side:
- neurotensin-(1-7) [neurotensin (1-7)(1−)]: CHEBI:147394; formula C40H58N9O13, charge -1; SMILES CC(C)C[C@H](NC(=O)[C@@H]1CCC(=O)N1)C(=O)N[C@@H](Cc1ccc(O)cc1)C(=O)N[C@@H](CCC(=O)[O-])C(=O)N[C@@H](CC(N)=O)C(=O)N[C@@H](CCCC[NH3+])C(=O)N1CCC[C@H]1C(=O)[O-]
- L-arginine [L-argininium(1+)]: CHEBI:32682; formula C6H15N4O2, charge 1; SMILES NC(=[NH2+])NCCC[C@H]([NH3+])C(=O)[O-]
Reaction SMILES (left to right): CC(C)C[C@H](NC(=O)[C@@H]1CCC(=O)N1)C(=O)N[C@@H](CC1=CC=C(O)C=C1)C(=O)N[C@@H](CCC(=O)[O-])C(=O)N[C@@H](CC(N)=O)C(=O)N[C@@H](CCCC[NH3+])C(=O)N1CCC[C@H]1C(=O)N[C@@H](CCCNC(N)=[NH2+])C(=O)[O-].[H]O[H]>>CC(C)C[C@H](NC(=O)[C@@H]1CCC(=O)N1)C(=O)N[C@@H](CC1=CC=C(O)C=C1)C(=O)N[C@@H](CCC(=O)[O-])C(=O)N[C@@H](CC(N)=O)C(=O)N[C@@H](CCCC[NH3+])C(=O)N1CCC[C@H]1C(=O)[O-].NC(=[NH2+])NCCC[C@H]([NH3+])C(=O)[O-]
Status: approved, chemically balanced.

Enzymes curated in Swiss-Prot (1 proteins, 1 organisms):
- Homo sapiens (Human): ACE2, Angiotensin-converting enzyme 2 (Q9BYF1; physiological direction left-to-right; experimental; PMID:11815627)

Literature: PMID:11815627
